Curated chemical-gene interactions, Comparative Toxicogenomics Database
Organism: Homo sapiens

Interactions in context:
- [XDH protein alternative form results in increased metabolism of 1-methylxanthine] which results in increased chemical synthesis of the compound (PMID 19215233)

Effects on cell and tissue processes:
- [[Quercetin affects xenobiotic catabolic process] which affects the metabolism of Caffeine] which results in increased abundance of the compound, in Urine (PMID 19215233)

Compound: 1-methyluric acid (MeSH C030530)
